Data on one enzyme class from the literature (BRENDA)
Reaction: 2 nitric oxide +

Suharti; Heering, H.A.; de Vries, S. NO reductase from Bacillus azotoformans is a bifunctional enzyme accepting electrons from menaquinol and a specific endogenous membrane-bound cytochrome c551 (2004), Biochemistry, 43, 13487-13495.
Organisms: Schinkia azotoformans
Substrates and products: no activity with lapachol, reduced horse heart cytochrome c, cytochrome c550, and cytochrome c552; nitric oxide + cytochrome c551 -> ? (the menaquinol pathway has a 4fold greater maximal activity than the pathway via cytochrome c551); nitric oxide + juglone -> ?; nitric oxide + menaquinol -> nitrous oxide + menaquinone + H2O (the menaquinol pathway has a 4fold greater maximal activity than the pathway via cytochrome c551); nitric oxide + plumbagin -> ?
Metals and ions: copper (the enzyme contains a CuA center in its small subunit)
Inhibitors (-): cytochrome c551 (noncompetitive inhibitor of nitric oxide reduction when menaquinol is used as an electron donor)
KM: 0.0045 mM for cytochrome c551 (pH and temperature not specified in the publication); 0.141 mM for juglone (pH and temperature not specified in the publication); 0.256 mM for Plumbagin (pH and temperature not specified in the publication)
kcat: 41 s-1 for nitric oxide (using cytochrome c551 as electron donor, pH and temperature not specified in the publication); 118 s-1 for nitric oxide (using juglone as electron donor, pH and temperature not specified in the publication); 150 s-1 for nitric oxide (using plumbagin as electron donor, pH and temperature not specified in the publication); 153 s-1 for nitric oxide (using menaquinol as electron donor, pH and temperature not specified in the publication)
Function: physiological function (the ability of qCuANOR to accept electrons from both menaquinol and cytochrome c551 may be related to the regulation of the rate of NO reduction especially as a defense mechanism of B. azotoformans against the toxicity of NO. The menaquinol pathway, which has a 4-fold greater maximal activity than the pathway via cytochrome c551, is used for NO detoxification, whereas electron donation via the endogenous cytochrome c involves the cytochrome b6f complex serving the bioenergetic needs of the organism)

de Vries, S.; Strampraad, M.J.; Lu, S.; Moenne-Loccoz, P.; Schroder, I. Purification and characterization of the MQH2:NO oxidoreductase from the hyperthermophilic archaeon Pyrobaculum aerophilum (2003), J. Biol. Chem., 278, 35861-35868.
Organisms: Pyrobaculum aerophilum
Natural substrates and products: NO + menaquinol -> N2O + H2O + menaquinone
Metals and ions: Iron (qNOR contains two heme iron and one nonheme iron)
Inhibitors (-): NO (substrate inhibition at high concentratins)
Ki: 0.007 mM for NO (54.5°C, pH 7.0, qNOR in membrane); 0.015 mM for NO (54.5°C, pH 7.0, purified qNOR)
Specific activity: 3.28 µmol/min/mg (at 54.5°C)
Localisation: integral to membrane
Subunits: monomer (1 * 75000-80000, SDS-PAGE, assuming that qNOR binds one dodecyl maltoside micelle of about 40000-50000 Da); monomer (1 * 78800, deduced from nucleotide sequence)
Molecular weight: 78800 Da (1 * 78800, deduced from nucleotide sequence); 127000 Da (gel filtration)
pH optimum: 7-9
pH range: 4-10 (approx. 50% of maximal activity at pH 5.0, almost no activity at pH 10.0)
Temperature optimum: 93 °C (qNOR in membranes)
Temperature range: 25-93 °C (no activity detectable below 25°C)
Thermal stability: 25 °C (no loss of activity after 24 h, qNOR in membrane); 56 °C (50% loss of activity after 630 min, qNOR in membrane); 75 °C (50% loss of activity after 231 min, qNOR in membrane); 100 °C (50% loss of activity after 4 min, purified qNOR); 100 °C (50% loss of activity after 86 min, qNOR in membrane)
Purification: 1% dodecyl maltoside, CM-Sepharose, hydroxyapatite

Suharti, S.; de Vries, S. Membrane-bound denitrification in the Gram-positive bacterium Bacillus azotoformans (2005), Biochem. Soc. Trans., 33, 130-133.
Organisms: Schinkia azotoformans
Substrates and products: the bifunctional qCuANOR can accept electrons from two donors, a specific cytochrome c551 and menaquinol; nitric oxide + cytochrome c551 -> ?; nitric oxide + menaquinol -> nitrous oxide + menaquinone + H2O
Cofactors: heme
Metals and ions: Cu2+ (qCuANOR is a member of the heme-copper oxidase superfamily)
Function: physiological function (the menaquinol-linked pathway is involved in the detoxification of nitric oxide)

Suhart, S.; Strampraad, M.; Schröder, I.; De Vries, S. A novel copper A containing menaquinol NO reductase from Bacillus azotoformans (2001), Biochemistry, 40, 2632-2639.
Organisms: Schinkia azotoformans, Schinkia azotoformans NCCB 100003
Substrates and products: no activity with horse heart ferrocytochrome c [Schinkia azotoformans, Schinkia azotoformans NCCB 100003]; the activity using sodium borohydride-reduced menaquinone is about 2times higher than obtained in the presence of ascorbic acid, phenazine methosulfate, and horse heart cytochrome c [Schinkia azotoformans, Schinkia azotoformans NCCB 100003]; nitric oxide + ascorbic acid -> ? [Schinkia azotoformans, Schinkia azotoformans NCCB 100003]; nitric oxide + menaquinol -> nitrous oxide + menaquinone + H2O (highest activity with menaquinol) [Schinkia azotoformans, Schinkia azotoformans NCCB 100003]
Cofactors: heme (the enzyme contains two b-type hemes per enzyme complex. The heme b content of the purified NO reductase is 25.7 nmol/mg. Heme c is absent) [Schinkia azotoformans]
Metals and ions: Cu2+ (copper A containing enzyme with two copper atoms per enzyme complex, the copper content is 26.7 nmol/mg of protein) [Schinkia azotoformans]; Iron (the enzyme contains one non-heme iron per enzyme complex. The non-heme iron content is 13.7 nmol/mg) [Schinkia azotoformans]
Activators (+): ferricytochrome c (NOR activity is stimulated by ferrocytochrome c when phenazine methosulfate and ascorbate are both present) [Schinkia azotoformans]
Specific activity: 0.67 µmol/min/mg (crude membrane extract, pH and temperature not specified in the publication) [Schinkia azotoformans]; 40.7 µmol/min/mg (after 60.5fold purification, pH and temperature not specified in the publication) [Schinkia azotoformans]
Localisation: cytoplasmic membrane [Schinkia azotoformans]
Subunits: heterodimer (1 * 16000 + 1 * 40000, SDS-PAGE) [Schinkia azotoformans]
Molecular weight: 16000 Da (1 * 16000 + 1 * 40000, SDS-PAGE) [Schinkia azotoformans]; 40000 Da (1 * 16000 + 1 * 40000, SDS-PAGE) [Schinkia azotoformans]; 112000 Da (gel filtration) [Schinkia azotoformans]
Purification: Q-Sepharose column chromatography, Sephadex G25 gel filtration, and Bio-Scale Ceramic CHT20-I hydroxyapatite column chromatography [Schinkia azotoformans]

Enzyme: EC 1.7.5.2: nitric oxide reductase (menaquinol).
Synonyms: menaquinol NO reductase, menaquinol-dependent nitric oxide reductase, menaquinol:NO oxidoreductase, NO reductase, NOR, qCuANOR
MetaCyc pathways: nitrate reduction VII (denitrification)
Suharti; Heering 2004, Names used: menaquinol-dependent nitric oxide reductase; NO reductase; qCuANOR
de Vries 2003, Names used: qNOR
Suharti 2005, Names used: NO reductase; NOR; qCuANOR
Suhart 2001, Names used: menaquinol NO reductase [Schinkia azotoformans]; menaquinol:NO oxidoreductase [Schinkia azotoformans]